Compound: Myrtenal
KEGG compound C11939

## Properties
* Formula: C10H14O
* Exact mass: 150.1045
* Mol weight: 150.22

## Reactions
* Myrtenol + Oxygen + Acceptor <=> Myrtenal + 2 H2O + Reduced acceptor (R06402, EC 1.1.-.-)
* Myrtenal + H2O + Acceptor <=> Myrtenic acid + Reduced acceptor (R06403, EC 1.2.-.-)

## Pathways
* Pinene, camphor and geraniol degradation (map00907)

## Classification
* Lipids > PR  Prenol lipids > PR01 Isoprenoids > PR0102 C10 isoprenoids (monoterpenes) > PR010212 Bicyclic monoterpenoids
* Phytochemical compounds > Terpenoids > Monoterpenoids (C10) > Cyclic monoterpenes

## Cross-references
* CAS: 23727-16-4
* PubChem: 14100
* ChEBI: 25458
* LIPIDMAPS: LMPR0102120023
* KNApSAcK: C00030803
* J-GLOBAL: J16.457G
